MNXR103574: RE1919

Reaction: dopamine (MNXM205) + pyruvate (MNXM23) = Salsolinol 1-carboxylate (MNXM81437) + H2O (WATER)
Mass and charge balanced.
Compounds:
- dopamine (MNXM205; chebi:59905), C8H12NO2, charge 1, SMILES [NH3+]CCC1=CC=C(O)C(O)=C1
- pyruvate (MNXM23; chebi:15361), C3H3O3, charge -1, SMILES CC(=O)C(=O)[O-]
- Salsolinol 1-carboxylate (MNXM81437; chebi:179177), C11H13NO4, charge 0, SMILES C[C@]1(C(=O)O)NCCC2=C1C=C(O)C(O)=C2
- H2O (WATER; mnx:WATER), H2O, charge 0, SMILES [H]O[H]

The same reaction in each source database:
- BiGG RE1919C (RE1919): H2O H2O + Salsolinol 1-carboxylate = Pyruvate + Dopamine
- VMH RE1919C: Pyruvate + Dopamine => Water + salsolinol 1-carboxylate
